Organism: Pseudomonas aeruginosa PAO1
Location: Cytoplasmic
General function: phosphorelay signal transduction system, transcription antitermination, regulation of nitrate assimilation
Specific function: RNA binding

Protein: NasT (nasT, PA1785); also called nasT